EC 2.1.1.302: 3-hydroxy-5-methyl-1-naphthoate 3-O-methyltransferase (BRENDA)
Synonyms: AziB2

Protein:
- Streptomyces sahachiroi [Ding 2010]

Natural substrates and products:
- S-adenosyl-L-methionine + 3-hydroxy-5-methylnaphthoate -> S-adenosyl-L-homocysteine + 3-methoxy-5-methylnaphthoate (the enzyme is involved in biosynthesis of 3-methoxy-5-methyl naphthoate a component of of the the antitumor antibiotic azinomycin B); Streptomyces sahachiroi [Ding 2010]

Substrates and products:
- S-adenosyl-L-methionine + 3-hydroxy-5-methylnaphthoate -> S-adenosyl-L-homocysteine + 3-methoxy-5-methylnaphthoate; Streptomyces sahachiroi [Ding 2010]

Activators (+):
- EDTA (5 mM, 10% increase inactivity); Streptomyces sahachiroi [Ding 2010]

Inhibitors (-):
- Cu2+ (5 mM, about 15% inhibition); Streptomyces sahachiroi [Ding 2010]
- Fe2+ (5 mM, about 20% inhibition); Streptomyces sahachiroi [Ding 2010]
- Mg2+ (5 mM, about 5% inhibition); Streptomyces sahachiroi [Ding 2010]
- Mn2+ (5 mM, about 15% inhibition); Streptomyces sahachiroi [Ding 2010]
- Zn2+ (5 mM, about 45% inhibition); Streptomyces sahachiroi [Ding 2010]

KM:
- 0.061 mM for S-adenosyl-L-methionine (pH 8.0, 25°C); Streptomyces sahachiroi [Ding 2010]
- 0.145 mM for 3-hydroxy-5-methylnaphthoate (pH 8.0, 25°C); Streptomyces sahachiroi [Ding 2010]

kcat:
- 0.0063 s-1 for S-adenosyl-L-methionine (pH 8.0, 25°C); Streptomyces sahachiroi [Ding 2010]
- 0.0073 s-1 for 3-hydroxy-5-methylnaphthoate (pH 8.0, 25°C); Streptomyces sahachiroi [Ding 2010]

kcat/KM:
- 0.05 mM-1 s-1 for 3-hydroxy-5-methylnaphthoate (pH 8.0, 25°C); Streptomyces sahachiroi [Ding 2010]
- 0.1 mM-1 s-1 for S-adenosyl-L-methionine (pH 8.0, 25°C); Streptomyces sahachiroi [Ding 2010]

Function:
- physiological function (the enzyme is involved in biosynthesis of 3-methoxy-5-methyl naphthoate a component of of the the antitumor antibiotic azinomycin B); Streptomyces sahachiroi [Ding 2010]

pH optimum:
- 8 (assay at); Streptomyces sahachiroi [Ding 2010]
- 9.5; Streptomyces sahachiroi [Ding 2010]

pH range:
- 7.5-10 (pH 7.5: about 50% of maximal activity, pH 10.0: about 55% of maximal activity); Streptomyces sahachiroi [Ding 2010]

Temperature optimum:
- 25 °C (assay at); Streptomyces sahachiroi [Ding 2010]

Cloning:
- expression in Streptomyces albus or in Escherichia coli Bö21(DE3); Streptomyces sahachiroi [Ding 2010]

Names used:
- AziB2; Streptomyces sahachiroi [Ding 2010]

References:
[Ding 2010] Ding, W.; Deng, W.; Tang, M.; Zhang, Q.; Tang, G.; Bi, Y.; Liu, W. Biosynthesis of 3-methoxy-5-methyl naphthoic acid and its incorporation into the antitumor antibiotic azinomycin B (2010), Mol. Biosyst., 6, 1071-1081.